Ala-Leu (cpd11583) in ModelSEED biochemistry

formula C9H18N2O3, charge 0, mass 202.0; SMILES CC(C)C[C@H](NC(=O)[C@H](C)[NH3+])C(=O)[O-]; InChIKey RDIKFPRVLJLMER-BQBZGAKWSA-N

Synonyms: (2S)-2-{[(2S)-2-azaniumylpropanoyl]amino}-4-methylpentanoate; AL zwitterion; L-Ala-L-Leu zwitterion; L-alanyl-L-leucine; L-alanyl-L-leucine zwitterion; N-L-Alanyl-L-leucine; alanyl-leucine; alanylleucine zwitterion

MetaCyc CPD-13398; ChEBI 74389

Formed in:
- H2O [inside] + ATP [inside] + Ala-Leu [outside] => ADP [inside] + Phosphate [inside] + H+ [inside] + Ala-Leu [inside] (rxn05544, EC 3.6.3.23, 3.A.1.5.-)
- ATP + L-Alanine + L-Leucine <=> ADP + Phosphate + H+ + Ala-Leu (rxn09903)
- 2 H+ [outside] + Ala-Leu [outside] <=> 2 H+ [inside] + Ala-Leu [inside] (rxn12558)
Consumed in:
- H2O + Ala-Leu <=> L-Alanine + L-Leucine (rxn12643, EC 3.4.13.18)